MNXR120903: reaction in the MetaNetX namespace

Reaction: H(+) + bisphenol A + O2 + NADPH = NADP(+) + 1,2-bis(4-hydroxyphenyl)propan-2-ol + H2O
Mass and charge balanced.
EC numbers: 1.14.13.M17

The same reaction in each source database:
- MetaCyc RXN-17421: bisphenol A + dioxygen + NADPH + H+ => 1,2-bis(4-hydroxyphenyl)-2-propanol + NADP+ + H2O
- ModelSEED rxn44155: NADPH + O2 + H+ + Bisphenol A = H2O + NADP + 1,2-Bis(4-hydroxyphenyl)-2-propanol
